# LITAF
Type: protein
Organism: Homo sapiens
Identifier: Q99732
Protein name: Lipopolysaccharide-induced tumor necrosis factor-alpha factor

Curated causal relations that act on it:
1. BCL6 (B-cell lymphoma 6 protein) represses the expression of LITAF by transcriptional regulation (indirect).
  Evidence (PMID 23795761; Homo sapiens, B-lymphoma cell line): BCL6 silencing increased LITAF expression, and chromatin immunoprecipitation and luciferase reporter assays demonstrated a direct transcriptional repression of LITAF by BCL6.